Loxapine
organism not stated, Comparative Toxicogenomics Database, MeSH D008152

Loxapine binds to protein:
- DRD2 (PMID 8101879)
